Causal activity model. Organism: Danio rerio.

1. activity of cirop [mutant phenotype: PMID 34903892]
   is causally upstream of or within determination of left/right symmetry [mutant phenotype: PMID 34903892]

Gene products: cirop

Model: determination of left/right symmetry enabled by cirop Drer